Reaction: NADH + H+ + t-Butylhydroperoxide <-> NAD+ + H2O + t-Butanol (SABIO-RK)

Escherichia coli: nitric oxide dioxygenase (EC 1.14.12.17), hmp (P24232). Source: Escherichia coli flavohemoglobin is an efficient alkylhydroperoxide reductase (PMID 12663656).
  NADH + H+ + t-Butylhydroperoxide => t-Butanol + NAD+ + H2O; rate law Michaelis-Menten; recombinant; pH 7, 25 °C; Km(t-Butylhydroperoxide) 7.6e-05 ± 1.5e-05 M, Vmax 1.875e-05 ± 2.25e-06 mol s^-1 g^-1, concentration(NADH) 0.00025 M, concentration(unknown compound) 2e-07 to 1e-06 M
Mycobacterium smegmatis: catalase-peroxidase (EC 1.11.1.21).
  NADH + t-Butylhydroperoxide + H+ => H2O + NAD+ + t-Butanol; rate law Ping Pong; pH 7, 25 °C; Vmax/Km(NADH) 2.2e+04 ± 1000 M^-1 s^-1, Km(NADH) 0.00023 ± 7e-05 M, Vmax 5 ± 1.2 s^-1